Reaction: 2,5-diamino-6-hydroxy-4-(5-phosphoribosylamino)-pyrimidine (MNXM1103734) + H(+) (MNXM1) + H2O (WATER) = 5-amino-6-(5-phospho-D-ribosylamino)uracil (MNXM1368394) + NH4(+) (MNXM729302)
Mass and charge balanced.
Compounds:
- 2,5-diamino-6-hydroxy-4-(5-phosphoribosylamino)-pyrimidine (MNXM1103734; chebi:58614), C9H14N5O8P, charge -2, SMILES NC1=NC(O)=C(N)C(N[C@@H]2O[C@H](COP(=O)([O-])[O-])[C@@H](O)[C@H]2O)=N1
- H(+) (MNXM1; mnx:PROTON), H, charge 1, SMILES [H+]
- H2O (WATER; mnx:WATER), H2O, charge 0, SMILES [H]O[H]
- 5-amino-6-(5-phospho-D-ribosylamino)uracil (MNXM1368394; chebi:58453), C9H13N4O9P, charge -2, SMILES NC1=C(N[C@@H]2O[C@H](COP(=O)([O-])[O-])[C@@H](O)[C@H]2O)NC(=O)NC1=O
- NH4(+) (MNXM729302; chebi:28938), H4N, charge 1, SMILES [H][N+]([H])([H])[H]

The same reaction in each source database:
- BiGG: 5-Amino-6-(5'-phosphoribosylamino)uracil + Ammonium = 2 5 Diamino 6 hydroxy 4  5  phosphoribosylamino  pyrimidine C9H14N5O8P + H2O H2O
- BiGG: 5-Amino-6-(5'-phosphoribosylamino)uracil + Ammonium = H+ + H2O H2O + 2 5 Diamino 6 hydroxy 4  5  phosphoribosylamino  pyrimidine C9H14N5O8P
- BiGG: 5-Amino-6-(5'-phosphoribosylamino)uracil + Ammonium = 2,5-Diamino-6-(ribosylamino)-4-(3H)-pyrimidinone 5'-phosphate + H+ + H2O H2O
- BiGG: 5-Amino-6-(5'-phosphoribosylamino)uracil + H+ + Ammonia = H2O H2O + 2 5 Diamino 6 hydroxy 4  5  phosphoribosylamino  pyrimidine C9H14N5O8P
- BiGG: 5-Amino-6-(5'-phosphoribosylamino)uracil + Ammonium = H+ + H2O H2O + 2,5-Diamino-6-(ribosylamino)-4-(3H)-pyrimidinone 5'-phosphate
- KEGG: 2,5-Diamino-6-(5-phospho-D-ribosylamino)pyrimidin-4(3H)-one + H2O <=> 5-Amino-6-(5'-phosphoribosylamino)uracil + Ammonia
- MetaCyc: H+ + H2O + 2,5-diamino-6-(5-phospho-D-ribosylamino)pyrimidin-4(3H)-one => 5-amino-6-(5-phospho-D-ribosylamino)uracil + ammonium
- Rhea: 2,5-diamino-6-hydroxy-4-(5-phosphoribosylamino)-pyrimidine + H2O + H(+) = 5-amino-6-(5-phospho-D-ribosylamino)uracil + NH4(+)
- SABIO-RK: H2O + 2,5-Diamino-6-hydroxy-4-(5'-phosphoribosylamino)-pyrimidine = NH3 + 5-Amino-6-(5'-phosphoribosylamino)uracil

Names: 2,5-Diamino-6-hydroxy-4-(5-phosphoribosylamino)-pyrimidine 2-aminohydrolase; Diaminohydroxyphosphoribosylaminopyrimidine deaminase; Diaminohydroxyphosphoribosylaminopryrimidine deaminase (25drapp); 2,5-diamino-6-hydroxy-4-(5-phosphoribosylamino)-pyrimidine 2-aminohydrolase; diaminohydroxyphosphoribosylaminopyrimidine deaminase
EC numbers: 3.5.4.26 (diaminohydroxyphosphoribosylaminopyrimidine deaminase)
Source identifiers: BiGG DHPAH, BiGG DHPPDA, BiGG DHPPDA2, BiGG DHPPDA_2, BiGG DHPPDA_h, KEGG R03459, MetaCyc RIBOFLAVINSYNDEAM-RXN, Rhea 21868, SABIO-RK 3253
MetaNetX MNXR198551
